Curated chemical-gene interactions, Comparative Toxicogenomics Database
Organism: Murinae

Effects on cell and tissue processes:
- [the compound co-treated with Soot] results in increased establishment of protein localization to membrane, in Neuroglia, Cells, Cultured (PMID 28283350)
- [[the compound co-treated with Soot] results in increased establishment of protein localization to membrane] which affects the localization of NCF1 protein, in Neuroglia, Cells, Cultured (PMID 28283350)
- [[the compound co-treated with Soot] results in increased establishment of protein localization to membrane] which affects the localization of NCF2 protein, in Neuroglia, Cells, Cultured (PMID 28283350)

Compound: Rotenone (MeSH D012402)
